Organism: Homo sapiens
Source: PhosphoSitePlus regulatory sites

Modified sites with a known effect (2):
- S201 phosphorylation: TRPSPLTsVRVSAVL | domain IRK_C | function: activity, inhibited | PMID 18976636
- S287 phosphorylation: EICQRRTsYLPSEIM | domain IRK_C | function: activity, induced | PMID 18976636

Protein: KCNJ13 (potassium inwardly rectifying channel subfamily J member 13)
Protein type: Channel, potassium; Membrane protein, integral; Membrane protein, multi-pass
UniProt: O60928
